Drug group: Orforglipron
KEGG drug group DG03257

Class:
Antidiabetic agent
DG02044  Hypoglycemic agent
DG01493  GLP-1 receptor agonist
Metabolizing enzyme substrate
DG01633  CYP3A/CYP3A4 substrate
DG02913  CYP3A4 substrate

Members:
D12536  Orforglipron (USAN)
D12529  Orforglipron calcium (JAN/USAN)  <US>
